Regulon: NikR regulon
Organism: Bradyrhizobium sp. BTAi1
Source: RegPrecise 3
Regulator type: Transcription factor
Regulation mode: repressor
Size: 5 genes in 5 operons
Method: comparative genomics reconstruction; positions are relative to the first gene's start codon
Biological process: Nickel homeostasis
Effector: Nickel ion, (Ni2+)
Regulator family: NikR
Regulator locus tag: BBta_6191
Regulog: NikR - Rhizobiales

Regulated operons:
- omp_Ni. Site: GTATGAT-(14)-ATCATAC at -179 (score 7.7). Genes: omp_Ni (BBta_6192): Predicted outer membrane nickel transporter, TonB-dependent family.
- nikR. Site: GTATGAT-(14)-ATCATAC at -62 (score 7.7). Genes: nikR (BBta_6191): Nickel responsive regulator NikR, CopG family.
- hoxN. Site: GTATGAC-(14)-ATCATCC at -2 (score 6.9). Genes: hoxN (BBta_1993): high-affinity nickel-transporter, NiCoT family.
- omp_Ni-2. Site: GTATGAT-(14)-ATCATAC at -80 (score 7.7). Genes: omp_Ni-2 (BBta_3362): Nickel-regulated outer membrane transporter, TonB-dependent family.
- hoxN2. Site: GTATGAC-(14)-TTCATAC at -85 (score 7.7). Genes: hoxN2 (BBta_3358): high-affinity nickel-transporter, NiCoT family.
